Organism: Homo sapiens
Source: CORUM
Cell line: Huh7 cells, HEK293 cells; SH-SY5Y cells
Purification: coimmunoprecipitation; phage display
Reference: PMID 30796964

Subunits (3):
- PIK3R1 (phosphoinositide-3-kinase regulatory subunit 1): Phosphatidylinositol 3-kinase regulatory subunit alpha
- DDC (dopa decarboxylase): Aromatic-L-amino-acid decarboxylase
- PIK3CA (phosphatidylinositol-4,5-bisphosphate 3-kinase catalytic subunit alpha): Phosphatidylinositol 4,5-bisphosphate 3-kinase catalytic subunit alpha isoform

Complex: DDC-PI3K complex
In contrast to PI3K inhibitor LY294002, that is known to reduce cell proliferation, the DDC inhibitor carbidopa increases ATP levels in Huh7 cells. As antibodies do not distinguish between regulatory subunits of PI3K, we used PIK3R1.
Functions: cell population proliferation
Drugs: Copanlisib inhibits the catalytic activity of all four PI3Kisoforms (P110alpha, P110beta, P110delta, and P110gamma), with the highest selectivity for the PI3Kalpha and PI3Kdelta isoforms. These isoforms are commonly found in malignant B cells, namely chronic lymphocytic lymphoma (CLL) and diffuse large B cell lymphoma (DLBCL) (PMID: 33889376). Alpelisib (BYL719) is an orally bioavailable, small-molecule, alpha-specific PI3K inhibitor that selectively inhibits p110alpha approximately 50 times as strongly as other isoforms. The combination of alpelisib with fulvestrant had synergistic antitumor activity (PMID: 31091374). Using coimmunoprecipitation experiments in Huh7 cells, it was shown that carbidopa decreases the amount of DDC found in the complex with PI3K (PMID: 30796964). In contrast, the PI3K inhibitor LY294002 did not appear to influence the association between DDC and PI3K.
